5-pregnene-3,20-diol
Homo sapiens, Comparative Toxicogenomics Database, MeSH C009033

5-pregnene-3,20-diol metabolite results in decreased activity of protein:
- STS (PMID 11600235)
